microRNA: hsa-miR-3178
Species: Homo sapiens
Database: miRTarBase
Content: experimentally tested microRNA to target interactions; genes are those of the organism named

Repressed targets with strong evidence (1):
- TRAF3 (TNF receptor associated factor 3): Immunohistochemistry, Luciferase reporter assay, Microarray, qRT-PCR, Western blot; PMID 27493095

Weak evidence from HITS-CLIP, PMID 23313552 (4):
- EPG5 (ectopic P-granules 5 autophagy tethering factor)
- RBMS2 (RNA binding motif single stranded interacting protein 2)
- ZNF426 (zinc finger protein 426)
- RPL24 (ribosomal protein L24)

Weak evidence from HITS-CLIP, PMID 23824327 (48):
AKIP1, ASB6, ATP6V0E1, BAZ2B, CCDC122, CDH7, CEP57L1, CRX, CSTF1, DENND6B, DNA2, ELP2, GPAT4, HOOK3, IRAK3, MACF1, MALL, MAST3, MBOAT1, MDM4, MED28, MPIG6B, NICN1, NOL9, PEAK3,
POPDC1, PTCHD1, PTDSS2, PTGIS, RBM22, SPPL2A, SRPX2, SSR3, STIL, STX4, SVIP, TAF1, TMEM105, TRMT9B, ULBP3, YES1, YIPF4, YME1L1, ZBTB8B, ZKSCAN3, ZMYM1, ZNF107, ZNF490

Weak evidence from HITS-CLIP, PMID 24906430 (1):
VAV3

Weak evidence from PAR-CLIP, PMID 22100165 (1):
JUN

Weak evidence from PAR-CLIP, PMID 22291592 (1):
- AQP6 (aquaporin 6)

Weak evidence from PAR-CLIP, PMID 23446348 (1):
ORAI2

Weak evidence from PAR-CLIP, PMID 23592263 (9):
KDM6B SEPTIN6 NCOR2 CPLX1 WDR1 SLC12A5 BARHL1 TULP1 FXYD1

Weak evidence from PAR-CLIP, PMID 26701625 (7):
AMH, CDC37, FEM1A, JUNB, MAP2K7, RAB11B, U2AF2

Weak evidence from PAR-CLIP, PMID 27292025 (2):
- RPL14 (ribosomal protein L14)
- YIF1B (Yip1 interacting factor homolog B, membrane trafficking protein)
